tannase
KEGG ortholog K10759
EC: 3.1.1.20

Functional classification:
- KEGG Orthology (KO) > Not Included in Pathway or Brite > Unclassified: metabolism > Enzymes with EC numbers
- Enzymes > 3. Hydrolases > 3.1  Acting on ester bonds > 3.1.1  Carboxylic-ester hydrolases > 3.1.1.20  tannase

Cross-references:
- GO: 0050318
